One subsystem of iCBG21FR (BioModels MODEL2102050001), a genome-scale metabolic model of Corynebacterium glutamicum ATCC 13032: 17 reactions and 28 genes.

reaction | equation | compartment | EC | gene rule | PMID
D-alanyl-D-alanine (DalaDala) transport via ABC system (periplasm) | ATP [cytosol] + H2O [cytosol] + D-Alanyl-D-alanine [periplasm] → Phosphate [cytosol] + D-Alanyl-D-alanine [cytosol] + H+ [cytosol] + ADP [cytosol] | several | - | (lcl_NC_006958_1_prot_WP_003853884_1_2530 and lcl_NC_006958_1_prot_WP_003863669_1_2314) or (lcl_NC_006958_1_prot_WP_003863669_1_2314 and lcl_NC_006958_1_prot_WP_011015284_1_2532) or (lcl_NC_006958_1_prot_WP_003853884_1_2530 and lcl_NC_006958_1_prot_WP_003863669_1_2314 and lcl_NC_006958_1_prot_WP_011015284_1_2532) or (lcl_NC_006958_1_prot_WP_003853884_1_2530 and lcl_NC_006958_1_prot_WP_011015039_1_2205 and lcl_NC_006958_1_prot_WP_011015284_1_2532) or (lcl_NC_006958_1_prot_WP_003857497_1_1889 and lcl_NC_006958_1_prot_WP_011015284_1_2532 and lcl_NC_006958_1_prot_WP_011265986_1_2531) or (lcl_NC_006958_1_prot_WP_003857497_1_1889 and lcl_NC_006958_1_prot_WP_011015039_1_2205 and lcl_NC_006958_1_prot_WP_011015284_1_2532 and lcl_NC_006958_1_prot_WP_011265986_1_2531) | -
Anthranilate synthase | L-Glutamine + Chorismate → L-Glutamate + Pyruvate + Anthranilate + H+ | cytosol | 4.1.3.27 | lcl_NC_006958_1_prot_WP_003855178_1_2900 or (lcl_NC_006958_1_prot_WP_003855176_1_2899 and lcl_NC_006958_1_prot_WP_011015581_1_2898) or (lcl_NC_006958_1_prot_WP_003855178_1_2900 and lcl_NC_006958_1_prot_WP_011015581_1_2898) | -
Anthranilate phosphoribosyltransferase | 5-Phospho-alpha-D-ribose 1-diphosphate + Anthranilate → Diphosphate + N-(5-Phospho-D-ribosyl)anthranilate | cytosol | 2.4.2.18 | lcl_NC_006958_1_prot_WP_003855176_1_2899 or lcl_NC_006958_1_prot_WP_003855178_1_2900 | -
Tryptophan transaminase | 2-Oxoglutarate + L-Tryptophan ⇌ L-Glutamate + Indolepyruvate | cytosol | 2.6.1.27 | lcl_NC_006958_1_prot_WP_003853884_1_2530 | -
L-Cysteinylglycine (Cys-Gly) transport via ABC system (periplasm) | ATP [cytosol] + Cys-Gly [periplasm] + H2O [cytosol] → Phosphate [cytosol] + H+ [cytosol] + ADP [cytosol] + Cys-Gly [cytosol] | several | - | (lcl_NC_006958_1_prot_WP_003857497_1_1889 and lcl_NC_006958_1_prot_WP_011015284_1_2532 and lcl_NC_006958_1_prot_WP_011265986_1_2531) or (lcl_NC_006958_1_prot_WP_003857497_1_1889 and lcl_NC_006958_1_prot_WP_011015039_1_2205 and lcl_NC_006958_1_prot_WP_011015284_1_2532 and lcl_NC_006958_1_prot_WP_011265986_1_2531) | -
3-deoxy-D-arabino-heptulosonate 7-phosphate synthetase | H2O + Phosphoenolpyruvate + D-Erythrose 4-phosphate → 2-Dehydro-3-deoxy-D-arabino-heptonate 7-phosphate + Phosphate | cytosol | 2.5.1.54 | lcl_NC_006958_1_prot_WP_003856581_1_2071 or lcl_NC_006958_1_prot_WP_011014031_1_962 | -
Diaminohydroxyphosphoribosylaminopyrimidine deaminase | 2 5 Diamino 6 hydroxy 4 5 phosphoribosylamino pyrimidine + H2O + H+ → Ammonium + 5-Amino-6-(5'-phosphoribosylamino)uracil | cytosol | - | lcl_NC_006958_1_prot_WP_011014471_1_1552 | -
Diaminohydroxyphosphoribosylaminopryrimidine deaminase (25drapp) | 2,5-Diamino-6-(ribosylamino)-4-(3H)-pyrimidinone 5'-phosphate + H2O + H+ → Ammonium + 5-Amino-6-(5'-phosphoribosylamino)uracil | cytosol | 3.5.4.26 | lcl_NC_006958_1_prot_WP_011014471_1_1552 | -
Dipeptide transport via ABC system  cgly | Cys-Gly [extracellular space] + ATP [cytosol] + H2O [cytosol] → H+ [cytosol] + ADP [cytosol] + Cys-Gly [cytosol] + Phosphate [cytosol] | several | - | lcl_NC_006958_1_prot_WP_011014806_1_1888 and lcl_NC_006958_1_prot_WP_011265986_1_2531 | -
Fatty acid  CoA ligase  tetradecanoate | ATP + Tetradecanoate (n-C14:0) + CoA → Tetradecanoyl-CoA (n-C14:0CoA) + AMP + Diphosphate | cytosol | - | lcl_NC_006958_1_prot_WP_003855494_1_390 or lcl_NC_006958_1_prot_WP_011013532_1_281 | -
Fatty acid  CoA ligase  hexadecanoate | Hexadecanoate (n-C16:0) + ATP + CoA → Palmitoyl-CoA (n-C16:0CoA) + AMP + Diphosphate | cytosol | 6.2.1.3 | lcl_NC_006958_1_prot_WP_003855494_1_390 or lcl_NC_006958_1_prot_WP_003859440_1_2180 or lcl_NC_006958_1_prot_WP_011013532_1_281 | -
Fatty acid  CoA ligase  hexadecenoate | ATP + Hexadecenoate (n-C16:1) + CoA → Hexadecenoyl-CoA (n-C16:1CoA) + AMP + Diphosphate | cytosol | - | lcl_NC_006958_1_prot_WP_003855494_1_390 or lcl_NC_006958_1_prot_WP_011013532_1_281 | -
Fatty acid  CoA ligase  octadecenoate | ATP + Octadecenoate (n-C18:1) + CoA → Octadecenoyl-CoA (n-C18:1CoA) + AMP + Diphosphate | cytosol | - | lcl_NC_006958_1_prot_WP_003855494_1_390 or lcl_NC_006958_1_prot_WP_011013532_1_281 | -
Reduced glutathione via ABC system (periplasm) | ATP [cytosol] + Reduced glutathione [periplasm] + H2O [cytosol] → Phosphate [cytosol] + H+ [cytosol] + ADP [cytosol] + Reduced glutathione [cytosol] | several | - | (lcl_NC_006958_1_prot_WP_003853884_1_2530 and lcl_NC_006958_1_prot_WP_011014807_1_1891 and lcl_NC_006958_1_prot_WP_011015039_1_2205) or (lcl_NC_006958_1_prot_WP_003853884_1_2530 and lcl_NC_006958_1_prot_WP_011014807_1_1891 and lcl_NC_006958_1_prot_WP_011265985_1_2529) or (lcl_NC_006958_1_prot_WP_003853884_1_2530 and lcl_NC_006958_1_prot_WP_011014807_1_1891 and lcl_NC_006958_1_prot_WP_011015037_1_2203 and lcl_NC_006958_1_prot_WP_011015039_1_2205) or (lcl_NC_006958_1_prot_WP_003853884_1_2530 and lcl_NC_006958_1_prot_WP_011014807_1_1891 and lcl_NC_006958_1_prot_WP_011015039_1_2205 and lcl_NC_006958_1_prot_WP_011265985_1_2529) or (lcl_NC_006958_1_prot_WP_011014807_1_1891 and lcl_NC_006958_1_prot_WP_011015037_1_2203 and lcl_NC_006958_1_prot_WP_011015038_1_2204 and lcl_NC_006958_1_prot_WP_011015039_1_2205) | -
Nickel transport via ABC system (uptake, periplasm) | ATP [cytosol] + Nickel [periplasm] + H2O [cytosol] → Phosphate [cytosol] + H+ [cytosol] + ADP [cytosol] + Nickel [cytosol] | several | 3.6.3.24 | lcl_NC_006958_1_prot_WP_011014785_1_1858 or lcl_NC_006958_1_prot_WP_011014910_1_2033 or (lcl_NC_006958_1_prot_WP_011014540_1_1639 and lcl_NC_006958_1_prot_WP_011015120_1_2316) | -
L-Prolinylglycine (Pro-Gly) transport via ABC system (periplasm) | ATP [cytosol] + L-Prolinylglycine [periplasm] + H2O [cytosol] → L-Prolinylglycine [cytosol] + Phosphate [cytosol] + H+ [cytosol] + ADP [cytosol] | several | - | (lcl_NC_006958_1_prot_WP_003857497_1_1889 and lcl_NC_006958_1_prot_WP_011015284_1_2532 and lcl_NC_006958_1_prot_WP_011265986_1_2531) or (lcl_NC_006958_1_prot_WP_003857497_1_1889 and lcl_NC_006958_1_prot_WP_011015039_1_2205 and lcl_NC_006958_1_prot_WP_011015284_1_2532 and lcl_NC_006958_1_prot_WP_011265986_1_2531) | -
D-xylose transport via ABC system | D-Xylose [extracellular space] + H2O [cytosol] + ATP [cytosol] → D-Xylose [cytosol] + H+ [cytosol] + ADP [cytosol] + Phosphate [cytosol] | several | - | lcl_NC_006958_1_prot_WP_011013332_1_31 or lcl_NC_006958_1_prot_WP_011015284_1_2532 or (lcl_NC_006958_1_prot_WP_011013847_1_701 and lcl_NC_006958_1_prot_WP_011013848_1_702 and lcl_NC_006958_1_prot_WP_011013851_1_705) | -

Subsystem: G cgb02024